Pathway figure: Comparison of mouse and human pro-resolving macrophages
Paper: Toward the Characterization of Human Pro-Resolving Macrophages?. Philippe Saas, et al. Front Immunol. 2020;11:593300. PMC7691375, Figure 1
Text mining of the figure suggests these Homo sapiens genes: ARG1, IL1B, TLR9, TLR2, TLR4, IL16, TGM2

Caption: Comparison of mouse and human pro-resolving macrophages. This figure summarizes the data discussed in the text, and focuses on two pathways involved in mouse macrophage anti-inflammatory reprogramming, namely the L-arginine metabolism and the LXR pathway. Interspecies heterogeneity is reported for these two pathways. Mouse pro-resolving macrophages (left-hand side) are characterized by arginase-1 (Arg-1) and uses the arginine pathway to stimulate tissue repair and “continual” efferocytosis. Efferocytosis and tissue microenvironment imprint an anti-inflammatory profile with an increased expression of M2 receptor CD206 () and efferocytic receptor TIM-4 (), as well as a downregulation of pro-inflammatory Tlr9 () and Il1b () genes. Cholesterol derivatives (chol. der.) issued from apoptotic cells may promote the LXR pathway that is responsible for upregulation of efferocytic receptor Mer () and an anti-inflammatory response, including inhibition of NF-κB () and TLR2, 4 and 9 signaling pathway via the LXR target factor, ABCA1 (). LXR upregulates Tgm2 in mouse macrophages (). Metabolites released from apoptotic cells (i.e., inosine-monophosphate and adenosine-monophosphate) imprint an anti-inflammatory profile (), possibly via A2A and A2B adenosine receptors, which are highly expressed and functional in mouse cells. Thus, in mouse macrophages, adenosine A2A receptors are the primary target of apoptotic cell-derived adenosine and these receptors mediated apoptotic-cell induced immune suppression (, ). Aging affects efferocytosis efficacy by downregulating Mer receptor (). The picture for human macrophages (right-hand side) is more complicated and data remain incomplete. While apoptotic-cell derived ornithine and putrescine participates in “continual” efferocytosis and the anti-inflammatory program of human pro-resolving macrophages (). LXR activation leads to anti-inflammatory functions [with upregulation of efferocytic receptor Tgm2 () and inhibition of TLR4 signaling ()] and pro-inflammatory functions (, , ) [with the production of IL-1β via HIF-1α (), as well as ROS ()]. Human cells are less receptive to inosine and adenosine with reduced expression and function of adenosine receptors in comparison to mouse cells (). Aging disturbs efferocytosis efficacy and the resolution of inflammation by downregulating TIM-4 receptor (). Factors that may explain interspecies differences are written in blue font on the bottom of the figure. Blue arrows mean an influence of a given factor. Some of these factors affect rather mouse macrophages (i.e., tissue microenvironment) and others human macrophages (e.g., in vitro culture conditions). → (or plus) and ⊣ (or minus) symbols mean stimulation and inhibition, respectively. Red color means pro-inflammatory and green color pro-resolving. Solid line identifies a direct effect, while dotted line an indirect (or supposed) effect. ABCA1, adenosine triphosphate-binding cassette A1; AMP, adenosine-monophosphate; Arg-1, arginase-1; chol. der., cholesterol derivatives; HIF-1α, hypoxia-inducing factor-1α; Il1b, interleukin-1 beta gene; IL-1β, interleukin-1β; IMP, inosine-monophosphate; LXR, Liver X receptor; NF-κB, nuclear factor-kappa B; ODC, ornithine decarboxylase; ROS, reactive oxygen species; Tgm2, transglutaminase-2; TIM4, T-cell immunoglobulin and mucin domain containing 4; TLR, Toll-like receptor. This figure was depicted, in part, by using Servier Medical Art, https://smart.servier.com/.
